MNXR131415: thymidine kinase

Reaction: 3'-Azido-2',3'-dideoxythymidine (MNXM166041) + ATP (MNXM3) = 3'-Azido-2',3'-dideoxythymidine 5'-phosphate (MNXM166042) + ADP (MNXM40333)
Not balanced or not checked.
EC numbers: 2.7.1.21 (thymidine kinase)

The same reaction in each source database:
- SABIO-RK 12640: ATP + 3'-Azido-2',3'-dideoxythymidine = ADP + 3'-Azido-2',3'-dideoxythymidine 5'-phosphate
